EC 3.6.1.8: ATP diphosphatase

Reaction catalysed:
- ATP + H2O = AMP + diphosphate + H(+)
Other names: ATPase; ATP pyrophosphatase
Comments:
- Also acts on ITP, GTP, CTP and UTP.
Class: Hydrolases (EC 3.-.-.-) > Acting on acid anhydrides (EC 3.6.-.-) > In phosphorus-containing anhydrides (EC 3.6.1.-)
Rhea reactions: ATP + H2O = AMP + diphosphate + H(+) (RHEA:14245); CTP + H2O = CMP + diphosphate + H(+) (RHEA:27762); GTP + H2O = GMP + diphosphate + H(+) (RHEA:29391); UTP + H2O = UMP + diphosphate + H(+) (RHEA:29395); ITP + H2O = IMP + diphosphate + H(+) (RHEA:29399)
Cofactors recorded on its proteins: Mg(2+) (5)

Swiss-Prot proteins (5 in 5 organisms):
- Escherichia coli (strain K12): mazG (P0AEY3)
- Escherichia coli O157:H7: mazG (P0AEY4)
- Haemophilus influenzae (strain ATCC 51907 / DSM 11121 / KW20 / Rd): mazG (P44723)
- Mycobacterium tuberculosis (strain ATCC 25618 / H37Rv): mazG (P96379)
- Mycolicibacterium smegmatis (strain ATCC 700084 / mc(2)155) (Mycobacterium smegmatis): mazG (A0R3C4)
